Pathway figure: Notch signaling pathway
Paper: Notch Signaling in Vascular Smooth Muscle Cells. J.T. Baeten, et al. Adv Pharmacol. ;78:351-382. PMC5964982, Fig. 2
Text mining of the figure suggests these Homo sapiens genes: ADAM10, FURIN, HEY, PDGFRB, NOTCH3, MIR143, MIR145, CNN1, RBPJ, JAG1, NOTCH1, NOTCH2, TGFBR2, TGFBR1

Caption: Notch signaling pathway. (1) Notch receptor and ligand genes are transcribed and translated into protein. (2) During posttranslational processing in the Golgi, Notch receptors are cleaved by furin to create heterodimers; both ligands and receptors are glycosylated on their EGF-like repeats by Fringe family enzymes. (3) trans activation of Notch receptor by Notch ligand from a neighboring cell, triggering cleavage by ADAM10 at S2 and γ-secretase at S3, releasing the NICD. (4) cis inhibition of Notch receptor by Notch ligand on the same cell, preventing activation. (5) Endocytosis of Notch ligand with associated NECD can be degraded by the proteasome or recycled back to the cell surface. (6) NICD is shuttled to the nucleus where it binds to RBPJ, displacing HDACs and corepressors such as CIR and recruiting MAML to activate transcription of Notch target genes. (7) NICD can both directly interact with Ras and promote ERK phosphorylation, though the mechanism is not yet known. (8) NICD can bind to the Wnt signaling mediator β-catenin and target it for degradation in the lysosome. (9) Transcription of some genes, including smooth muscle contractile genes, is coregulated by NICD/RBPJ and the TGFβ transcription factor SMAD3. (10) Many signaling pathways can regulate expression of Notch components, including PDGFRβ signaling via the MAPK pathway.
